Selenocysteinyl-tRNA(Sec) biosynthesis in Leptospira borgpetersenii serovar Hardjo-bovis (strain JB197)

Class: Aminoacyl-tRNA biosynthesis

Sub-pathway: L-seryl-tRNA(Sec) from L-serine and tRNA(Sec)
Step 1 of 1: Serine--tRNA ligase, gene serS (LBJ_0024), UniProt Q04WE1, EC 6.1.1.11
  tRNA(Ser) + L-serine + ATP = L-seryl-tRNA(Ser) + AMP + diphosphate + H(+) [RHEA:12292]
  tRNA(Sec) + L-serine + ATP = L-seryl-tRNA(Sec) + AMP + diphosphate + H(+) [RHEA:42580]
  Location: Cytoplasm
  Function: Catalyzes the attachment of serine to tRNA(Ser). Is also able to aminoacylate tRNA(Sec) with serine, to form the misacylated tRNA L-seryl-tRNA(Sec), which will be further converted into selenocysteinyl-tRNA(Sec).
  Evidence for the pathway: by sequence model
